Reaction: (1R,4R)-dihydrocarvone (MNXM1105054) = (1S,4R)-isodihydrocarvone (MNXM1863)
Mass and charge balanced.
Compounds:
- (1R,4R)-dihydrocarvone (MNXM1105054; chebi:154), C10H16O, charge 0, SMILES C=C(C)[C@@H]1CC[C@@H](C)C(=O)C1
- (1S,4R)-isodihydrocarvone (MNXM1863; chebi:166), C10H16O, charge 0, SMILES C=C(C)[C@@H]1CC[C@H](C)C(=O)C1

The same reaction in each source database:
- KEGG: (1R,4R)-Dihydrocarvone <=> (1S,4R)-Iso-dihydrocarvone
- MetaCyc: (+)-dihydrocarvone => (+)-isodihydrocarvone
- ModelSEED: (1R,4R)-Dihydrocarvone = (1S,4R)-Iso-dihydrocarvone

Names: R06380

Source identifiers: KEGG R06380, MetaCyc RXN-9427, ModelSEED rxn04246
MetaNetX MNXR110197
